Automatic matches of the figure's words to Homo sapiens gene names (unchecked): LAT, RAD1, CAD

Caption: Effect of n-butyrate treatment on the RAP1 signaling pathway analyzed by KEGG; n = 3 per group.
Paper: Gut microbiota–derived short-chain fatty acids protect against the progression of endometriosis. Sangappa B Chadchan, et al. Life Sci Alliance. 2021 Dec;4(12):e202101224. PMC8500332, F8
Pathway figure: n-butyrate alters the RAP1 signaling pathway in the endometriotic epithelial cells
